Pathway: tetrahydrofolate interconversion
Organism: Methylibium petroleiphilum (strain ATCC BAA-1232 / LMG 22953 / PM1)

Class: One-carbon metabolism

Member: Formate--tetrahydrofolate ligase, gene fhs (Mpe_A3264), UniProt A2SKX8, EC 6.3.4.3
  (6S)-5,6,7,8-tetrahydrofolate + formate + ATP = (6R)-10-formyltetrahydrofolate + ADP + phosphate [RHEA:20221]
  Evidence for the pathway: by sequence model
Member: Bifunctional protein FolD, gene folD (Mpe_A2131), UniProt A2SHP8, EC 1.5.1.5, 3.5.4.9
  (6R)-5,10-methylene-5,6,7,8-tetrahydrofolate + NADP(+) = (6R)-5,10-methenyltetrahydrofolate + NADPH [RHEA:22812]
  (6R)-5,10-methenyltetrahydrofolate + H2O = (6R)-10-formyltetrahydrofolate + H(+) [RHEA:23700]
  Function: Catalyzes the oxidation of 5,10-methylenetetrahydrofolate to 5,10-methenyltetrahydrofolate and then the hydrolysis of 5,10-methenyltetrahydrofolate to 10-formyltetrahydrofolate.
  Evidence for the pathway: by sequence model
